MNXR132994: insulysin

Reaction: 2-Aminobenzoyl-GGFLR (MNXM165725) + KHGQ-N-(2,4-dinitrophenyl)ethylenediamine (MNXM168055) = 2-Aminobenzoyl-GGFLRKHGQ-N-(2,4-dinitrophenyl)ethylenediamine (MNXM165726) + H2O (WATER)
Not balanced or not checked.
EC numbers: 3.4.24.56 (insulysin)

The same reaction in each source database:
- SABIO-RK 6850: H2O + 2-Aminobenzoyl-GGFLRKHGQ-N-(2,4-dinitrophenyl)ethylenediamine = 2-Aminobenzoyl-GGFLR + KHGQ-N-(2,4-dinitrophenyl)ethylenediamine
